A KEGG ortholog group

Pathways:
ABC transporters (map02010)

Functional classification:
KEGG Orthology (KO) > Brite Hierarchies > Protein families: signaling and cellular processes > Transporters
Transporters > ABC transporters, prokaryotic type > Phosphate and amino acid transporters > L-Cystine transporter

The ortholog described above: L-cystine transport system permease protein
KEGG ortholog K16958
Symbol: tcyL

Genes in model organisms:
Bacillus subtilis subsp. subtilis 168: tcyL

Cross-references:
COG: COG0765
TC: 3.A.1.3.13

References:
Burguiere P et al. Three different systems participate in L-cystine uptake in Bacillus subtilis. J Bacteriol 186:4875-84 (2004) doi:10.1128/JB.186.15.4875-4884.2004
